Text mining of the figure suggests these Mus musculus genes: Cul3, Keap1, Maf, 106821731

Caption: Activation and mechanism of action of Nrf2. During normal condition, Nrf2 is sequestered in the cytoplasm by KEAP1. Any kind of stress leads to degradation of KEAP1 and Nrf2 mediated transcriptional upregulation.
Paper: Perspectives of the Nrf-2 signaling pathway in cancer progression and therapy. Priyanka Basak, et al. Toxicol Rep. 2017;4:306-318. PMC5615147, F3
Pathway figure: Activation and mechanism of action of Nrf2
